A biosynthetic gene cluster
Organism: Streptomyces olivochromogenes (NCBI taxon 1963)
Biosynthetic class: NRPS, Type I (thioesterases spnA (Type I); release by macrolactonization [doi:10.1021/acsomega.8b01042])
Locus: BDQI01000045.1, positions 13937-40172. Evidence linking the locus to the compound: Correlation of genomic and metabolomic data [doi:10.1021/acsomega.8b01042]
Annotation: completeness unknown, quality questionable.

Annotated genes
- spnA (GAX58086.1): non-ribosomal peptide synthetase

Assembly line
Module Module 1 on spnA (NRPS type1): condensation (Starter) - adenylation selecting glutamine - PCP. incorporates glutamine
Module Module 2 on spnA (NRPS type1): condensation (LCL) - adenylation selecting threonine - PCP. incorporates threonine
Module Module 3 on spnA (NRPS type1): condensation (LCL) - adenylation selecting glutamine - PCP. incorporates glutamine
Module Module 4 on spnA (NRPS type1): condensation (LCL) - adenylation selecting proline - PCP. inactive; incorporates proline
Module Module 5 on spnA (NRPS type1): condensation (LCL) - adenylation selecting phenylalanine - PCP. incorporates phenylalanine
Module Module 6 on spnA (NRPS type1): condensation (LCL) - adenylation selecting tyrosine - N - PCP. incorporates N-methyltyrosine
Module Module 7 on spnA (NRPS type1): condensation (LCL) - adenylation selecting alanine - PCP. incorporates alanine

References: doi:10.1021/acsomega.8b01042

This cluster makes streptopeptolin (MIBiG BGC0003200).

Compounds
- streptopeptolin: C46H61N9O13, 947.4389 Da; SMILES C\C=C(/C)C(=O)N[C@@H](CCC(N)=O)C(=O)N[C@H]1[C@@H](C)OC(=O)[C@H](C)NC(=O)[C@H](CC2=CC=C(O)C=C2)N(C)C(=O)[C@H](CC2=CC=CC=C2)N2[C@H](O)CC[C@H](NC(=O)[C@H](CCC(N)=O)NC1=O)C2=O; bioactivity: Enzyme inhibition, Enzyme inhibition (tested, not observed); structure evidence: NMR [doi:10.1021/acsomega.8b01042]